TRAF3 (Homo sapiens): relations recorded in Comparative Toxicogenomics Database
Pathway Commons computed the links between genes from records about chemicals. Many just mean that two genes share a chemical or a treatment in the cited papers.

TRAF3 has its expression controlled by EGF [PMID 24758408]; PIK3CA [PMID 20453058]; TNF [PMID 30096344].
TRAF3 is affected by (+)-taxifolin [PMID 17541156]; 17beta-estradiol [PMID 23019147, 24758408, 31614463]; 4,4'-sulfonyldiphenol [PMID 33312107]; Arsenic [PMID 25304211]; Arsenic Trioxide [PMID 17530438]; Copper [PMID 30911355]; N(alpha)-methyl-L-tryptophan [PMID 31054353]; Resveratrol [PMID 23557933]; acrolein [PMID 32699268]; all-trans-retinoic acid [PMID 33167477]; alpha-pinene [PMID 32699268]; benzene [PMID 19162166]; benzo[a]pyrene [PMID 27901495, 30157460]; benzo[a]pyrene diol epoxide I [PMID 19150397]; bisphenol A [PMID 33243503, 33312107, 36232920]; bisphenol F [PMID 33312107]; capsaicin [PMID 19502594]; chelator [PMID 30911355]; copper(II) sulfate [PMID 19549813]; curcumin [PMID 16101141]; diethylstilbestrol [PMID 15766595]; ethyl methanesulfonate [PMID 23649840]; hydroxychloroquine [PMID 25321315]; metformin [PMID 29309887]; methotrexate [PMID 17400583].
TRAF3 is affected by methyl methanesulfonate [PMID 23649840]; nickel atom [PMID 24768652]; o-anisidine [PMID 28089782]; ozone [PMID 32699268]; paclitaxel [PMID 29309887]; paracetamol [PMID 21420995, 22230336, 29067470]; paraquat [PMID 18836921]; silicon dioxide [PMID 25895662]; silver molecular entity [PMID 30096344]; sodium arsenite [PMID 12760830, 28589171, 29361514, 34032870]; valproic acid [PMID 29154799]; volatile organic compound [PMID 32699268]; zoledronic acid [PMID 19036117, 24714768].
TRAF3 is in a complex with TBK1 [PMID 14681455, 24622840].